Reaction class: C5a-C6a:S2a+*-*+O6a:C1a+O5a-C1a+O6a
KEGG reaction class RC00012 (atom-type changes at the reaction centre, the different atoms and the matched atoms)

## Substrate-product pairs
* Acetyl-CoA / Acetate
* Acetate / Acetyl-[citrate (pro-3S)-lyase]
* Acetate / Acetyl-[acyl-carrier protein]

## Reactions
* Acetyl-CoA + (S)-2-Methylmalate <=> Acetate + (3S)-Citramalyl-CoA (R03153)
* 4-Hydroxybutanoic acid + Acetyl-CoA <=> 4-Hydroxybutyryl-CoA + Acetate (R05336)
* Acetyl-[citrate (pro-3S)-lyase] + H2O <=> Holo-[citrate (pro-3S)-lyase] + Acetate (R04450)
* Acetyl-CoA + Malonate <=> Acetate + Malonyl-CoA (R00743)
* Acetyl-CoA + 5-Hydroxypentanoate <=> Acetate + 5-Hydroxypentanoyl-CoA (R04057)
* Acetyl-CoA + Citrate <=> Acetate + (3S)-Citryl-CoA (R01323)
* Acetyl-[acyl-carrier protein] + Malonate <=> Malonyl-[acyl-carrier protein] + Acetate (R08944)
* ATP + Acetate + Acyl-carrier protein <=> AMP + Diphosphate + Acetyl-[acyl-carrier protein] (R09475)
* Acetyl-CoA + (E)-Glutaconate <=> Acetate + Glutaconyl-1-CoA (R03884)
* Butanoyl-CoA + Acetate <=> Butanoic acid + Acetyl-CoA (R01179)
* Acetyl-CoA + Propanoate <=> Acetate + Propanoyl-CoA (R00928)
* Acetyl-CoA + Itaconate <=> Acetate + Itaconyl-CoA (R10600)
* ATP + Acetate + CoA <=> AMP + Diphosphate + Acetyl-CoA (R00235)
* Acetyl-CoA + Acrylic acid <=> Acetate + Propenoyl-CoA (R05509)
* Lactoyl-CoA + Acetate <=> (S)-Lactate + Acetyl-CoA (R05508)
* 3-Hydroxy-5-oxohexanoate + Acetyl-CoA <=> 3-Hydroxy-5-oxohexanoyl-CoA + Acetate (R07832)
* Acetoacetyl-CoA + Acetate <=> Acetoacetate + Acetyl-CoA (R01359)
* Acyl-CoA + Acetate <=> Fatty acid anion + Acetyl-CoA (R00393)
* Succinyl-CoA + Acetate <=> Acetyl-CoA + Succinate (R10343)
* ATP + Acetate + CoA <=> ADP + Acetyl-CoA + Orthophosphate (R00229)
* Acetyl-CoA + 2-Hydroxyglutarate <=> Acetate + 2-Hydroxyglutaryl-CoA (R04000)
* Acetyl-CoA + H2O <=> CoA + Acetate (R00227)
* ATP + Acetate + Holo-[citrate (pro-3S)-lyase] <=> AMP + Diphosphate + Acetyl-[citrate (pro-3S)-lyase] (R04449)
* Acetyl-CoA + Citramalate <=> Acetate + (3S)-Citramalyl-CoA (R02955)
* Acetyl-CoA + Oxalate <=> Acetate + Oxalyl-CoA (R10614)

## Pathways
* Glycolysis / Gluconeogenesis (rn00010)
* Pyruvate metabolism (rn00620)
* Glyoxylate and dicarboxylate metabolism (rn00630)
* Methane metabolism (rn00680)
* Other carbon fixation pathways (rn00720)
* Metabolic pathways (rn01100)
* Biosynthesis of secondary metabolites (rn01110)
* Microbial metabolism in diverse environments (rn01120)
* Carbon metabolism (rn01200)

## Orthologs
* propionate CoA-transferase [EC:2.8.3.1] (K01026)
* acetate CoA/acetoacetate CoA-transferase alpha subunit [EC:2.8.3.8 2.8.3.9] (K01034)
* acetate CoA/acetoacetate CoA-transferase beta subunit [EC:2.8.3.8 2.8.3.9] (K01035)
* glutaconate CoA-transferase, subunit A [EC:2.8.3.12] (K01039)
* glutaconate CoA-transferase, subunit B [EC:2.8.3.12] (K01040)
* acetyl-CoA hydrolase [EC:3.1.2.1] (K01067)
* acetyl-CoA synthetase [EC:6.2.1.1] (K01895)
* acetate---CoA ligase (ADP-forming) subunit alpha [EC:6.2.1.13] (K01905)
* [citrate (pro-3S)-lyase] ligase [EC:6.2.1.22] (K01910)
* acetate/butyrate---CoA ligase [EC:6.2.1.1 6.2.1.2] (K01913)
* malonate decarboxylase alpha subunit [EC:2.3.1.187] (K13929)
* succinyl-CoA:acetate CoA-transferase [EC:2.8.3.18] (K18118)
* 4-hydroxybutyrate CoA-transferase [EC:2.8.3.-] (K18122)
* itaconate CoA-transferase [EC:2.8.3.-] (K18288)
* acetate CoA-transferase [EC:2.8.3.8] (K19709)
* acetate---CoA ligase (ADP-forming) subunit beta [EC:6.2.1.13] (K22224)
* acetate---CoA ligase (ADP-forming) [EC:6.2.1.13] (K24012)
